MNXR133316: haloalkane dehalogenase

Reaction: 1,2,3-Trichloropropane + H2O = compound 0040741 + H(+) + chloride
Mass and charge balanced.
Compounds:
- 1,2,3-Trichloropropane (MNXM13820; chebi:34036), C3H5Cl3, charge 0, SMILES ClCC(Cl)CCl
- H2O (WATER; mnx:WATER), H2O, charge 0, SMILES [H]O[H]
- compound 0040741 (MNXM164078; envipathM:650babc9-9d68-4b73-9332-11972ca26f7b/compound/38d58ff7-18db-4f89-b056-6fd402d625d5), C3H6Cl2O, charge 0, SMILES OCC(Cl)CCl
- H(+) (MNXM1; mnx:PROTON), H, charge 1, SMILES [H+]
- chloride (MNXM735978; chebi:17996), Cl, charge -1, SMILES [Cl-]
EC numbers: 3.8.1.5 (haloalkane dehalogenase)

The same reaction in each source database:
- SABIO-RK 7245: H2O + 1,2,3-Trichloropropane = Cl- + 2,3-Dichloropropan-1-ol
